# MCU (mitochondrial calcium uniporter)

Organism: Homo sapiens
Source: PhosphoSitePlus regulatory sites

Modified sites with a known effect (3):
- S57 phosphorylation: TVHQRIAsWQNLGAV | function: activity, induced; intracellular localization | process: cell cycle regulation | note: Regulates mitochondrial Ca2+ uptake and mitotic progression | PMID 30858581
- S92 phosphorylation: VISVRLPsRRERCQF | function: molecular association, regulation; protein conformation | protein binding: MCU (disrupted) | note: MCU-mediated mitochondrial Ca2+uptake, S92A mutant has a conformational change in L2-L4 loops which impairs Ca2+uptake.; inhibits dimerization;  Regulates MCU activity | PMID 26341627; 32499574
- K332 acetylation: AQAEMDLkRLRDPLQ | process: apoptosis, induced | note: increase of mitochondrial Ca2+ iflux and the loss of mitochondrial membrane potential (MMP), INZ treatment significantly induced cell apoptosis in tumor tissues | PMID 35636016

Protein type: Membrane protein, integral; Membrane protein, multi-pass; Mitochondrial
UniProt: Q8NE86
